A KEGG ortholog group

Pathways
  Biofilm formation - Pseudomonas aeruginosa (map02025)
  Bacterial secretion system (map03070)

Functional classification
  KEGG Orthology (KO) > Brite Hierarchies > Protein families: signaling and cellular processes > Secretion system
  Secretion system > Type VI secretion system > Imp/Vas secretion system related proteins

Name of this ortholog: type VI secretion system protein
KEGG ortholog K11913
Symbol: fha1

Genes in model organisms
  Pseudomonas aeruginosa PAO1: fha1

Cross-references
  COG: COG3456

References
  Filloux A et al. The bacterial type VI secretion machine: yet another player for protein transport across membranes. Microbiology 154:1570-83 (2008) doi:10.1099/mic.0.2008/016840-0
  Coulthurst SJ. The Type VI secretion system - a widespread and versatile cell targeting system. Res Microbiol 164:640-54 (2013) doi:10.1016/j.resmic.2013.03.017
